MNXR105179: Transport into the mitochondria (carnitine)

Reaction: Vaccenyl carnitine (MNXM9222) [side 1] = Vaccenyl carnitine (MNXM9222) [side 2]
Mass and charge balanced. Transport between compartments.
Compounds:
- Vaccenyl carnitine (MNXM9222; biggM:vacccrn), C25H47NO4, charge 0, SMILES CCCCCC/C=C/CCCCCCCCCC(=O)OC(CC(=O)[O-])C[N+](C)(C)C

The same reaction in each source database:
- BiGG VACCCRNt (Transport into the mitochondria (carnitine)): Vaccenyl carnitine [mitochondrion] = Vaccenyl carnitine [cytosol]
